Organism: Homo sapiens

Receptors in cell-cell communication lists:
1. STRA6 (Receptor for retinol uptake STRA6): listed by Baccin 2019 (via LIANA), CellChatDB v2, CellPhoneDB v5, CellTalkDB, Cellinker (via LIANA), ConnectomeDB2025, LIANA consensus, LRdb, NicheNet v2, OmniPath ligrecextra, Ramilowski 2015, connectomeDB2020, iTALK; [this ligand] signalling; secreted signaling; ligand-receptor; secreted ligand; inferred from the human pair; literature supported; PMID 23959802
2. TLR4 (Toll-like receptor 4): listed by ConnectomeDB2025; PMID 33214151

Ligand: RBP4
Protein name: Retinol-binding protein 4